# STAR (steroidogenic acute regulatory protein)

Organism: Homo sapiens
Source: OmniPath curated transcription factor targets

Targets, with the resources that list them (2):
- TAS1R3 (taste 1 receptor member 3): KEGG
- ALG3 (ALG3 alpha-1,3- mannosyltransferase): KEGG
